Equation: D-ribose 5-phosphate + ADP + H(+) = ADP-D-ribose + phosphate
Participants:
- D-ribose 5-phosphate [D-ribofuranose 5-phosphate(2−)]: CHEBI:78346; formula C5H9O8P, charge -2; SMILES O=P([O-])([O-])OC[C@H]1OC(O)[C@H](O)[C@@H]1O
- ADP [ADP(3−)]: CHEBI:456216; formula C10H12N5O10P2, charge -3; SMILES Nc1ncnc2c1ncn2[C@@H]1O[C@H](COP(=O)([O-])OP(=O)([O-])[O-])[C@@H](O)[C@H]1O
- H(+) [hydron]: CHEBI:15378; formula H, charge 1; SMILES [H+]
- ADP-D-ribose [ADP-D-ribose(2−)]: CHEBI:57967; formula C15H21N5O14P2, charge -2; SMILES Nc1ncnc2c1ncn2[C@@H]1O[C@H](COP(=O)([O-])OP(=O)([O-])OC[C@H]2OC(O)[C@H](O)[C@@H]2O)[C@@H](O)[C@H]1O
- phosphate [hydrogenphosphate]: CHEBI:43474; formula HO4P, charge -2; SMILES O=P([O-])([O-])O
Reaction SMILES (left to right): O=P([O-])([O-])OC[C@H]1OC(O)[C@H](O)[C@@H]1O.NC1=NC=NC2=C1N=CN2[C@@H]1O[C@H](COP(=O)([O-])OP(=O)([O-])[O-])[C@@H](O)[C@H]1O.[H+]>>NC1=C2/N=C\N([C@@H]3O[C@H](COP(=O)([O-])OP(=O)([O-])OC[C@H]4OC(O)[C@H](O)[C@@H]4O)[C@@H](O)[C@H]3O)C2=NC=N1.O=P([O-])([O-])O
Status: approved, chemically balanced.

Literature: PMID:5970863, PMID:4287446

Enzyme classification: EC 2.7.7.35, ADP ribose phosphorylase
Gene Ontology function: GO:0047345 ribose-5-phosphate adenylyltransferase activity
Cross-references: MetaCyc 2.7.7.35-RXN; KEGG R01052
Rhea entry RHEA:14529.
